1500002F19Rik (MGI:MGI:1923933)
Organism: Mus musculus
Type: Gene Ontology causal activity model

Annotated activities:
- 1500002F19Rik has no recorded molecular function [no data found: GO_REF:0000015]
- 1500002F19Rik acts causally upstream of or within response to bacterium [expression pattern: PMID 23012479]
Other statements:
- 1500002F19Rik has no recorded location [no data found: GO_REF:0000015]